Placental Angiogenesis in Mammals: A Review of the Regulatory Effects of Signaling Pathways and Functional Nutrients
Placental Angiogenesis in Mammals: A Review of the Regulatory Effects of Signaling Pathways and Functional Nutrients. Zihao Huang, et al. Adv Nutr. 2021 Nov;12(6):2415-2434. PMC8634476, F3

The proposed molecular mechanisms by which fatty acids regulate placental angiogenesis. Fatty acids, such as arachidonic acid (AA), EPA, and DHA, activate G-protein coupled receptor 120 (GPR120) on trophoblasts, thereby inducing activation of the PI3K/AKT signaling pathway. In the downstream cascade, the binding of peroxisome proliferator-activated receptor γ (PPARγ) to the PPAR-response element (PPRE) in the vascular endothelial growth factor-A (VEGF-A) promoter region is specifically enhanced (purple arrow). Note that fatty acids can directly activate PPARγ to enhance the transcription and release of VEGF-A. VEGF-A induces the expression of fatty acid-binding protein 4 (FABP-4) through delta-like ligand 4 (DLL-4)-Notch signal transduction between endothelial cells and is negatively regulated by forkhead box protein O1 (Foxo1) phosphorylation and cytoplasmic translocation induced by AKT activation (blue arrow). Additionally, fatty acids activate the GPR18 and mammalian target of rapamycin complex 1 (mTORC1) and regulate the expression of angiopoietin-like 4 (ANGPTL4) and FABP-5, which may also affect placental angiogenesis, although their exact molecular mechanisms have not been determined. AKT, V-Akt Murine Thymoma Viral Oncogene Homolog; CSL, CBFl/Suppressor of Hairless/Lag-1; NICD, Notch intracellular domain; PI3K, phosphatidylinositol-3-kinase; PKC, protein kinase C. Dashed arrows indicate hypothetical relations not studied directly.

Automatic matches of the figure's words to Homo sapiens gene names (unchecked): ANGPTL4, VEGFA, GPR18, FABP5, FABP4, DLL4
